Ortholog: L-tyrosine isonitrile synthase
KEGG ortholog K22952
Symbol: pvcA
EC: 4.1.99.24

## Reactions catalysed
- L-Tyrosine + D-Ribulose 5-phosphate <=> (2S)-3-(4-Hydroxyphenyl)-2-isocyanopropanoate + Hydroxyacetone + Formaldehyde + Orthophosphate + H2O (R12150)

## Pathways
- Biosynthesis of various other secondary metabolites (map00997)
- Biosynthesis of secondary metabolites (map01110)

## Modules
- Paerucumarin biosynthesis, tyrosine => paerucumarin (M01068)

## Functional classification
- Enzymes > 4. Lyases > 4.1  Carbon-carbon lyases > 4.1.99  Other carbon-carbon lyases > 4.1.99.24  L-tyrosine isonitrile synthase

## Genes in model organisms
- Pseudomonas aeruginosa PAO1: pvcA

## Cross-references
- COG: COG3207

## References
- Drake EJ and Gulick AM. Three-dimensional structures of Pseudomonas aeruginosa PvcA and PvcB, two proteins involved in the synthesis of 2-isocyano-6,7-dihydroxycoumarin. J Mol Biol 384:193-205 (2008) doi:10.1016/j.jmb.2008.09.027
